Model for regulation of metabolism at the pyruvate branch point  Fermentative conditions
Regulation of mitochondrial pyruvate uptake by alternative pyruvate carrier complexes. Tom Bender, et al. EMBO J. 2015 Apr 1;34(7):911-924. PMC4388599, F6

Model for regulation of metabolism at the pyruvate branch point Fermentative conditions. The low-activity MPCFERM (composed of Mpc1 and Mpc2) is competing for cytosolic pyruvate produced through glycolysis with pyruvate decarboxylase (PDC), the first enzyme of the alcoholic fermentation pathway. Consequently, the majority of pyruvate remains in the cytosol is decarboxylated by PDC and is finally transformed into ethanol. Low-level transport of pyruvate into mitochondria is required for the biosynthesis of leucine and valine. In addition, mitochondrial pyruvate oxidation may be blocked by a hypothetical inactivation of pyruvate dehydrogenase (PDH) by phosphorylation of the E1 subunit under these conditions. Respiratory conditions. The high-activity MPCOX (composed of Mpc1 and Mpc3) is expressed while PDC is downregulated. This allows the efficient uptake of pyruvate into mitochondria. Inside the organelle, pyruvate is converted to acetyl-CoA by PDH, which enters the TCA cycle and thus finally fuels ATP production in the respiratory chain. The subunit exchange in the MPC thus very likely participates in the Crabtree effect in Saccharomyces cerevisiae.

Candidate Homo sapiens genes, from OCR of the figure and alias matching: DLAT, DLD, PDHX, PDHB, PDHA2, PDC, PDHA1, ARID4B
